cis-octadec-9-enoyl-coa (cpd16638) in ModelSEED biochemistry

formula C39H64N7O17P3S, charge -4, mass 0.0; SMILES CCCCCCCC/C=C\CCCCCCCC(=O)SCCNC(=O)CCNC(=O)[C@H](O)C(C)(C)COP(=O)([O-])OP(=O)([O-])OC[C@H]1O[C@@H](n2cnc3c(N)ncnc32)[C@H](O)[C@@H]1OP(=O)([O-])[O-]; InChIKey XDUHQPOXLUAVEE-BPMMELMSSA-J

Synonyms: (9Z)-octadec-9-enoyl-CoA; 18:1 cis-9; 18:1(n-9); OleCoA; oleoyl-CoA; oleoyl-CoA (cis); oloeyl-CoA (cis)

MetaCyc OLEOYL-COA

Formed in:
- ATP + CoA + Oleate <=> PPi + AMP + cis-octadec-9-enoyl-coa (rxn12282, EC 6.2.1.3)
- O2 + 2 H+ + strcoa + 2 FERROCYTOCHROME-B5 <=> 2 H2O + cis-octadec-9-enoyl-coa + 2 FERRICYTOCHROME-B5 (rxn17118, EC 1.14.19.1)
- ATP [inside] + CoA [inside] + H+ [outside] + Oleate [outside] <=> PPi [inside] + AMP [inside] + H+ [inside] + cis-octadec-9-enoyl-coa [inside] (rxn48492)
- NADPH + O2 + H+ + strcoa => 2 H2O + NADP + cis-octadec-9-enoyl-coa (rxn57875)
Consumed in:
- FAD + cis-octadec-9-enoyl-coa <=> FADH2 + trans,cis-octadec-2,9-enoyl-coa (rxn12281)
- H2O + cis-octadec-9-enoyl-coa => CoA + H+ + Oleate (rxn12329, EC 3.1.2.-, 3.1.2.2)
- 0.717 Palmitoyl-CoA + 0.06 strcoa + 0.022 Myristoyl-CoA + 0.052 cis-hexadec-7-enoyl-coa + 0.149 cis-octadec-9-enoyl-coa <=> generic acyl-coa for triacylglycerols (rxn12343)
- 0.24 Palmitoyl-CoA + 0.315 cis-hexadec-7-enoyl-coa + 0.445 cis-octadec-9-enoyl-coa <=> generic acyl-coa for wax esters (rxn12349)
- NADPH + cis-octadec-9-enoyl-coa <=> NADP + CoA + cis-octadec-9-enal (rxn12356)
- H+ + Malonyl-CoA + cis-octadec-9-enoyl-coa <=> CoA + CO2 + 3-oxo-(11Z)-eicos-11-enoyl-CoA (rxn23579, EC 2.3.1.-)
- O2 + cis-octadec-9-enoyl-coa + Donor-H2 <=> 2 H2O + Linoleoyl-CoA + Acceptor (rxn25694, EC 1.14.19.6)
- H+ + cis-octadec-9-enoyl-coa + Lipids <=> CoA + Oleoyl-groups (rxn25761)
- Glycerol-3-phosphate + cis-octadec-9-enoyl-coa <=> CoA + 1-Acyl-sn-glycerol 3-phosphate (rxn28970, EC 2.3.1.15)
- 1-Acyl-sn-glycerol 3-phosphate + cis-octadec-9-enoyl-coa <=> CoA + 1,2-(9Z-octadecenoyl)-sn-glycero-3-phosphate (rxn40622, EC 2.3.1.51)
- Ergosterol + cis-octadec-9-enoyl-coa <=> CoA + 22E-ergosta-5,7,22-trien-3beta-yl (9Z)-octadec-9-enoate (rxn40649, EC 2.3.1.26)
- Glycerone-phosphate + cis-octadec-9-enoyl-coa <=> CoA + Oleoylglycerone phosphate (rxn42021, EC 2.3.1.42)
- O2 + cis-octadec-9-enoyl-coa + Reduced flavin <=> H2O + H+ + Flavin + (9Z)-18-hydroxyoctadec-9-enoyl-CoA (rxn42031, EC 1.14.14.129)
- cis-octadec-9-enoyl-coa + 1-(9Z-octadecenoyl)-sn-glycero-3-phosphoethanolamine <=> CoA + 1,2-(9Z-octadecenoyl)-sn-glycero-3-phosphoethanolamine (rxn42501)
- 2 H2O + 2 NAD + 2 O2 + 2 CoA + cis-octadec-9-enoyl-coa => 2 NADH + 2 Acetyl-CoA + 2 H2O2 + 2 H+ + (5Z)-tetradec-5-enoyl-CoA (rxn43277)
- O2 + 2 H+ + cis-octadec-9-enoyl-coa + 2 FERROCYTOCHROME-B5 <=> 2 H2O + Linoleoyl-CoA + 2 FERRICYTOCHROME-B5 (rxn45103, EC 1.14.19.6)
- cis-octadec-9-enoyl-coa + 2-mono-C18:1 <=> CoA + 1,2-diolein (rxn45651)
- cis-octadec-9-enoyl-coa + ETF-Oxidized <=> ETF-Reduced + (2E,9Z)-octadecenoyl-CoA (rxn46242)
- O2 + 2 H+ + cis-octadec-9-enoyl-coa + 2 FERROCYTOCHROME-B5 <=> H2O + 2 FERRICYTOCHROME-B5 + 12-hydroxy-9-octadecenoyl-CoA (rxn47352)
- Lanosterol + cis-octadec-9-enoyl-coa <=> CoA + lanosta-8,24-dien-3beta-yl (9Z)-octadec-9-enoate (rxn48153)
- H+ + RH + cis-octadec-9-enoyl-coa <=> CoA + Oleoyl-groups (rxn48292)
- Cholesterol + cis-octadec-9-enoyl-coa <=> CoA + Cholesteryl oleate (rxn59936)